Pathway figure: Cellular signaling pathways and transcriptional regulatory circuits mediating physiologic cardiac hypertrophic growth
Paper: Molecular Mechanisms Underlying Cardiac Adaptation to Exercise. Rick B. Vega, et al. Cell Metab. ;25(5):1012-1026. PMC5512429, F3
Candidate Homo sapiens genes, from OCR of the figure and alias matching: IGF1, IRS1, PI3, CITED4, NRF1

Caption: Cellular signaling pathways and transcriptional regulatory circuits mediating physiologic cardiac hypertrophic growth. Multiple growth factor pathways feed into the PI3K(p110α)-Akt signaling pathway including insulin growth factor 1 (IGF-1) and insulin to promote the physiologic hypertrophic response to exercise. These pathways directly antagonize pathologic growth growth. Exercise also enhances capacity for fuel oxidation and ATP production through peroxisome proliferator activated γ coactivator-1α (PGC-1α) regulated pathways that increase mitochondrial biogenesis and expression of genes involved in fatty acid β-oxidation. There is also evidence that cross-talk from growth factor signaling or eNOS to PGC-1α coordinates growth and metabolic pathways through unknown mechanisms (dotted line). Growth factors and signaling molecules that promote physiologic growth are shown in green; shown in red are those factors that antagonize physiologic growth. Transcription factors and coregulators are shown in blue. IRS-1, insulin receptor substrate 1; CREB, cAMP response element binding protein; eNOS, endothelial nitric oxide synthase; NRF, nuclear respiratory factor; ERR, estrogen-related receptor; PPAR, peroxisome proliferator activated receptor; C/EBPβ, CCAAT-enhancer binding protein β; CITED4, CBP/p300–interacting transactivator with ED-rich carboxy-terminal domain-4.
